Pathway: chorismate biosynthesis
Organism: Salmonella heidelberg (strain SL476)

Class: Metabolic intermediate biosynthesis

Sub-pathway: chorismate from D-erythrose 4-phosphate and phosphoenolpyruvate
Step 2 of 7: 3-dehydroquinate synthase, gene aroB (SeHA_C3792), UniProt B4TKR2, EC 4.2.3.4
  7-phospho-2-dehydro-3-deoxy-D-arabino-heptonate = 3-dehydroquinate + phosphate [RHEA:21968]
  Cofactors: Co(2+), Zn(2+), NAD(+)
  Location: Cytoplasm
  Function: Catalyzes the conversion of 3-deoxy-D-arabino-heptulosonate 7-phosphate (DAHP) to dehydroquinate (DHQ).
  Evidence for the pathway: by sequence model
Step 3 of 7: 3-dehydroquinate dehydratase, gene aroD (SeHA_C1489), UniProt B4TGJ6, EC 4.2.1.10
  3-dehydroquinate = 3-dehydroshikimate + H2O [RHEA:21096]
  Evidence for the pathway: by sequence model
Step 4 of 7: Shikimate dehydrogenase (NADP(+)), gene aroE (SeHA_C3705), UniProt B4TJX2, EC 1.1.1.25
  shikimate + NADP(+) = 3-dehydroshikimate + NADPH + H(+) [RHEA:17737]
  Function: Involved in the biosynthesis of the chorismate, which leads to the biosynthesis of aromatic amino acids. Catalyzes the reversible NADPH linked reduction of 3-dehydroshikimate (DHSA) to yield shikimate (SA).
  Evidence for the pathway: by sequence model
Step 4 of 7: Quinate/shikimate dehydrogenase, gene ydiB (SeHA_C1490), UniProt B4TGJ7, EC 1.1.1.282
  L-quinate + NAD(+) = 3-dehydroquinate + NADH + H(+) [RHEA:22364]
  L-quinate + NADP(+) = 3-dehydroquinate + NADPH + H(+) [RHEA:18425]
  shikimate + NADP(+) = 3-dehydroshikimate + NADPH + H(+) [RHEA:17737]
  shikimate + NAD(+) = 3-dehydroshikimate + NADH + H(+) [RHEA:17741]
  Function: The actual biological function of YdiB remains unclear, nor is it known whether 3-dehydroshikimate or quinate represents the natural substrate. Catalyzes the reversible NAD-dependent reduction of both 3-dehydroshikimate (DHSA) and 3-dehydroquinate to yield shikimate (SA) and quinate, respectively. It can use both NAD or NADP for catalysis, however it has higher catalytic efficiency with NAD.
  Evidence for the pathway: by sequence model
Step 5 of 7: Shikimate kinase 1, gene aroK (SeHA_C3793), UniProt B4TKR3, EC 2.7.1.71
  shikimate + ATP = 3-phosphoshikimate + ADP + H(+) [RHEA:13121]
  Cofactors: Mg(2+)
  Location: Cytoplasm
  Function: Catalyzes the specific phosphorylation of the 3-hydroxyl group of shikimic acid using ATP as a cosubstrate.
  Evidence for the pathway: by sequence model
Step 5 of 7: Shikimate kinase 2, gene aroL (SeHA_C0486), UniProt B4T8M7, EC 2.7.1.71
  shikimate + ATP = 3-phosphoshikimate + ADP + H(+) [RHEA:13121]
  Cofactors: Mg(2+)
  Location: Cytoplasm
  Function: Catalyzes the specific phosphorylation of the 3-hydroxyl group of shikimic acid using ATP as a cosubstrate.
  Evidence for the pathway: by sequence model
Step 6 of 7: 3-phosphoshikimate 1-carboxyvinyltransferase, gene aroA (SeHA_C1076), UniProt B4TD38, EC 2.5.1.19
  3-phosphoshikimate + phosphoenolpyruvate => 5-O-(1-carboxyvinyl)-3-phosphoshikimate + phosphate [RHEA:21256]
  Location: Cytoplasm
  Evidence for the pathway: by sequence model
Step 7 of 7: Chorismate synthase, gene aroC (SeHA_C2626), UniProt B4TCA5, EC 4.2.3.5
  5-O-(1-carboxyvinyl)-3-phosphoshikimate = chorismate + phosphate [RHEA:21020]
  Cofactors: FMNH2
  Function: Catalyzes the anti-1,4-elimination of the C-3 phosphate and the C-6 proR hydrogen from 5-enolpyruvylshikimate-3-phosphate (EPSP) to yield chorismate, which is the branch point compound that serves as the starting substrate for the three terminal pathways of aromatic amino acid biosynthesis. This reaction introduces a second double bond into the aromatic ring system.
  Evidence for the pathway: by sequence model
